Olfr894 (MGI:MGI:3030728)
Organism: Mus musculus
Type: Gene Ontology causal activity model

Annotated activities:
- Or8c16 acts causally upstream of or within G protein-coupled receptor signaling pathway [PMID 14611657]
- Or8c16 acts causally upstream of or within sensory perception of smell [PMID 14611657]
- Or8c16 has olfactory receptor activity [PMID 14611657]
Other statements:
- Or8c16 (located in membrane) [PMID 14611657]